MNXR119397: reaction in the MetaNetX namespace

Reaction: phyllostine = neopatulin
Mass and charge balanced.

The same reaction in each source database:
- MetaCyc RXN-15483: phyllostine => neopatulin
- Rhea 62220: phyllostine = neopatulin
- ModelSEED rxn44692: 5,6-epoxygentisylquinone = isopatulin
